Organism: Bacillus subtilis 168
Source: SubtiWiki

Genes in order:
1. metA (BSU_21910): homoserine O-succinyltransferase
2. ugtP (BSU_21920): UDP-glucose diacylglycerol glucosyltransferase

Sigma factor: sigM

Operon: metA to ugtP operon
